# CSNK1E
Organism: Homo sapiens
Identifier: P49674
Protein name: Casein kinase I isoform epsilon

Regulation collected from pathway and interaction resources:
CSNK1E (Casein kinase I isoform epsilon) inhibits CSNK1E [HINT, HPRD, HPRD-phos, Kinexus, Lit-BM-17, NetPath, PhosphoSite, SIGNOR, iPTMnet, phosphoELM; PMID 10542239, 16616143, 23106386, 23555304, 18691976, 14966280, 12223474]
DVL3 (Segment polarity protein dishevelled homolog DVL-3) activates CSNK1E [CancerCellMap, Cui2007, HINT, HPRD, HuRI, IntAct, SIGNOR, SPIKE, Wang; PMID 10535959, 25910212, 25416956, 32296183]
FAM83H (Scaffolding CK1 anchoring protein H) activates CSNK1E [HINT, IntAct, SIGNOR; PMID 26496610, 29789297, 32707033, 33961781]
CSNK1D (Casein kinase I isoform delta) acts on CSNK1E [ACSN, PhosphoPoint, PhosphoSite, Wang; PMID 21316585, 10542239]
FAM83A (Scaffolding CK1 anchoring protein A) activates CSNK1E [HINT, IntAct, SIGNOR; PMID 29789297, 33961781]
FAM83B (Scaffolding CK1 anchoring protein B) activates CSNK1E [HINT, SIGNOR; PMID 29789297, 32707033]
PPP2CA (Serine/threonine-protein phosphatase 2A catalytic subunit alpha isoform) acts on CSNK1E [DEPOD, Kinexus; PMID 9430669, 10542239]
ANKRD6 (Ankyrin repeat domain-containing protein 6) activates CSNK1E [Cui2007, HPRD, SPIKE, Wang; PMID 12183362]
CSNK1A1 (Casein kinase I isoform alpha) acts on CSNK1E [PhosphoPoint, PhosphoSite; PMID 10542239]
CSNK1A1L (Casein kinase I isoform alpha-like) acts on CSNK1E [PhosphoPoint, PhosphoSite; PMID 10542239]
CSNK1G1 (Casein kinase I isoform gamma-1) acts on CSNK1E [PhosphoPoint, PhosphoSite; PMID 10542239]
CSNK1G2 (Casein kinase I isoform gamma-2) acts on CSNK1E [HPRD, PhosphoPoint, PhosphoSite, phosphoELM; PMID 10542239]
CSNK1G3 (Casein kinase I isoform gamma-3) acts on CSNK1E [PhosphoPoint, PhosphoSite; PMID 10542239]
CTNND1 (Catenin delta-1) activates CSNK1E [SPIKE; PMID 20940130]
FAM83E (Scaffolding CK1 anchoring protein E) activates CSNK1E [SIGNOR; PMID 29789297]
PPP1CA (Serine/threonine-protein phosphatase PP1-alpha catalytic subunit) acts on CSNK1E [DEPOD; PMID 9430669]
PPP1CB (Serine/threonine-protein phosphatase PP1-beta catalytic subunit) acts on CSNK1E [DEPOD; PMID 9430669]
PPP1CC (Serine/threonine-protein phosphatase PP1-gamma catalytic subunit) acts on CSNK1E [DEPOD; PMID 9430669]
PPP2CB (Serine/threonine-protein phosphatase 2A catalytic subunit beta isoform) acts on CSNK1E [DEPOD; PMID 9430669]
PPP3CA (Protein phosphatase 3 catalytic subunit alpha) acts on CSNK1E [DEPOD; PMID 9430669]
PPP3CB (Serine/threonine-protein phosphatase 2B catalytic subunit beta isoform) acts on CSNK1E [DEPOD; PMID 9430669]
PPP3CC (Serine/threonine-protein phosphatase 2B catalytic subunit gamma isoform) acts on CSNK1E [DEPOD; PMID 9430669]
PPP5C (Serine/threonine-protein phosphatase 5) acts on CSNK1E [DEPOD; PMID 16790549]
PRKAA1 (5'-AMP-activated protein kinase catalytic subunit alpha-1) acts on CSNK1E [HPRD, Kinexus, PhosphoSite, iPTMnet, phosphoELM; PMID 17525164]
PRKAA1+PRKAA2+PRKAB1+PRKAB2+PRKAG1+PRKAG2+PRKAG3 complex activates CSNK1E [SIGNOR; PMID 17525164]
Signalling regulators without a cited paper, each activates CSNK1E: PLK1 [Wang]
Signalling regulators without a cited paper, each acts on CSNK1E: TTBK1, TTBK2, VRK1, VRK2, VRK3 [HPRD, PhosphoSite, phosphoELM]
FOXP3 (Forkhead box protein P3) regulates transcription of CSNK1E [HTRIdb; PMID 20554955]
Phosphorylation at Ser323 by CSNK1E [HPRD, KEA, PhosphoSite, SIGNOR, phosphoELM; PMID 10542239, 18691976]; CSNK1G2 [HPRD, KEA, PhosphoSite, phosphoELM; PMID 10542239]; CSNK1A1 [KEA; PMID 10542239]; CSNK1A1L [KEA; PMID 10542239]; CSNK1D [KEA; PMID 10542239]; CSNK1G1 [KEA; PMID 10542239]; CSNK1G3 [KEA; PMID 10542239]; PPP2CA [KEA; PMID 10542239]; TTBK2 [HPRD, PhosphoSite, phosphoELM]; TTBK1 [HPRD, PhosphoSite, phosphoELM]; VRK1 [HPRD, PhosphoSite, phosphoELM]; VRK2 [HPRD, PhosphoSite, phosphoELM]; VRK3 [HPRD, PhosphoSite, phosphoELM]
Phosphorylation at Thr325 by CSNK1E [HPRD, KEA, PhosphoSite, SIGNOR, phosphoELM; PMID 10542239]; CSNK1G2 [HPRD, KEA, PhosphoSite, phosphoELM; PMID 10542239]; CSNK1A1 [KEA; PMID 10542239]; CSNK1A1L [KEA; PMID 10542239]; CSNK1D [KEA; PMID 10542239]; CSNK1G1 [KEA; PMID 10542239]; CSNK1G3 [KEA; PMID 10542239]; PPP2CA [KEA; PMID 10542239]; TTBK2 [HPRD, PhosphoSite, phosphoELM]; TTBK1 [HPRD, PhosphoSite, phosphoELM]; VRK1 [HPRD, PhosphoSite, phosphoELM]; VRK2 [HPRD, PhosphoSite, phosphoELM]; VRK3 [HPRD, PhosphoSite, phosphoELM]
Phosphorylation at Thr334 by CSNK1E [HPRD, KEA, PhosphoSite, SIGNOR, phosphoELM; PMID 10542239]; CSNK1G2 [HPRD, KEA, PhosphoSite, phosphoELM; PMID 10542239]; CSNK1A1 [KEA; PMID 10542239]; CSNK1A1L [KEA; PMID 10542239]; CSNK1D [KEA; PMID 10542239]; CSNK1G1 [KEA; PMID 10542239]; CSNK1G3 [KEA; PMID 10542239]; PPP2CA [KEA; PMID 10542239]; TTBK2 [HPRD, PhosphoSite, phosphoELM]; TTBK1 [HPRD, PhosphoSite, phosphoELM]; VRK1 [HPRD, PhosphoSite, phosphoELM]; VRK2 [HPRD, PhosphoSite, phosphoELM]; VRK3 [HPRD, PhosphoSite, phosphoELM]
Phosphorylation at Thr337 by CSNK1E [HPRD, KEA, PhosphoSite, SIGNOR, phosphoELM; PMID 10542239]; CSNK1G2 [HPRD, KEA, PhosphoSite, phosphoELM; PMID 10542239]; CSNK1A1 [KEA; PMID 10542239]; CSNK1A1L [KEA; PMID 10542239]; CSNK1D [KEA; PMID 10542239]; CSNK1G1 [KEA; PMID 10542239]; CSNK1G3 [KEA; PMID 10542239]; PPP2CA [KEA; PMID 10542239]; TTBK2 [HPRD, PhosphoSite, phosphoELM]; TTBK1 [HPRD, PhosphoSite, phosphoELM]; VRK1 [HPRD, PhosphoSite, phosphoELM]; VRK2 [HPRD, PhosphoSite, phosphoELM]; VRK3 [HPRD, PhosphoSite, phosphoELM]
Phosphorylation at Ser368 by CSNK1E [HPRD, KEA, PhosphoSite, SIGNOR, phosphoELM; PMID 10542239]; CSNK1G2 [HPRD, KEA, PhosphoSite, phosphoELM; PMID 10542239]; CSNK1A1 [KEA; PMID 10542239]; CSNK1A1L [KEA; PMID 10542239]; CSNK1D [KEA; PMID 10542239]; CSNK1G1 [KEA; PMID 10542239]; CSNK1G3 [KEA; PMID 10542239]; PPP2CA [KEA; PMID 10542239]; TTBK2 [HPRD, PhosphoSite, phosphoELM]; TTBK1 [HPRD, PhosphoSite, phosphoELM]; VRK1 [HPRD, PhosphoSite, phosphoELM]; VRK2 [HPRD, PhosphoSite, phosphoELM]; VRK3 [HPRD, PhosphoSite, phosphoELM]
Phosphorylation at Ser389 by PRKAG2 [HPRD, KEA, PhosphoSite, SIGNOR, phosphoELM; PMID 17525164]; PRKAG1 [HPRD, KEA, PhosphoSite, SIGNOR, phosphoELM; PMID 17525164]; PRKAG3 [HPRD, KEA, PhosphoSite, SIGNOR, phosphoELM; PMID 17525164]; PRKAA1 [HPRD, KEA, PhosphoSite, SIGNOR, phosphoELM; PMID 17525164]; PRKAB1 [HPRD, KEA, PhosphoSite, SIGNOR, phosphoELM; PMID 17525164]; PRKAB2 [HPRD, KEA, PhosphoSite, SIGNOR, phosphoELM; PMID 17525164]; PRKAA2 [HPRD, KEA, PhosphoSite, SIGNOR, phosphoELM; PMID 17525164]
Phosphorylation at Ser405 by CSNK1E [HPRD, KEA, PhosphoSite, RLIMS-P, SIGNOR, phosphoELM; PMID 10542239, 18691976]; CSNK1G2 [HPRD, KEA, PhosphoSite, phosphoELM; PMID 10542239]; CSNK1A1 [KEA; PMID 10542239]; CSNK1A1L [KEA; PMID 10542239]; CSNK1D [KEA; PMID 10542239]; CSNK1G1 [KEA; PMID 10542239]; CSNK1G3 [KEA; PMID 10542239]; PPP2CA [KEA; PMID 10542239]; TTBK2 [HPRD, PhosphoSite, phosphoELM]; TTBK1 [HPRD, PhosphoSite, phosphoELM]; VRK1 [HPRD, PhosphoSite, phosphoELM]; VRK2 [HPRD, PhosphoSite, phosphoELM]; VRK3 [HPRD, PhosphoSite, phosphoELM]
Phosphorylation at Thr407 by CSNK1E [HPRD, KEA, PhosphoSite, SIGNOR, phosphoELM; PMID 10542239, 18691976]; CSNK1G2 [HPRD, KEA, PhosphoSite, phosphoELM; PMID 10542239]; CSNK1A1 [KEA; PMID 10542239]; CSNK1A1L [KEA; PMID 10542239]; CSNK1D [KEA; PMID 10542239]; CSNK1G1 [KEA; PMID 10542239]; CSNK1G3 [KEA; PMID 10542239]; PPP2CA [KEA; PMID 10542239]; TTBK2 [HPRD, PhosphoSite, phosphoELM]; TTBK1 [HPRD, PhosphoSite, phosphoELM]; VRK1 [HPRD, PhosphoSite, phosphoELM]; VRK2 [HPRD, PhosphoSite, phosphoELM]; VRK3 [HPRD, PhosphoSite, phosphoELM]
Phosphorylation at Ser408 by CSNK1E [HPRD, KEA, PhosphoSite, SIGNOR, phosphoELM; PMID 10542239, 18691976]; CSNK1G2 [HPRD, KEA, PhosphoSite, phosphoELM; PMID 10542239]; CSNK1A1 [KEA; PMID 10542239]; CSNK1A1L [KEA; PMID 10542239]; CSNK1D [KEA; PMID 10542239]; CSNK1G1 [KEA; PMID 10542239]; CSNK1G3 [KEA; PMID 10542239]; PPP2CA [KEA; PMID 10542239]; TTBK2 [HPRD, PhosphoSite, phosphoELM]; TTBK1 [HPRD, PhosphoSite, phosphoELM]; VRK1 [HPRD, PhosphoSite, phosphoELM]; VRK2 [HPRD, PhosphoSite, phosphoELM]; VRK3 [HPRD, PhosphoSite, phosphoELM]
Binding partners, no direction known: APP [HINT, InnateDB; PMID 21244100, 21832049]; DACT1 [SPIKE; PMID 21718540]; DACT2 [SPIKE; PMID 21718540]; DACT3 [SPIKE; PMID 21718540]; FAM110C [HINT, IntAct, Lit-BM-17; PMID 32707033, 33961781, 21988832, 23455922]; MCC [HINT, IntAct, Lit-BM-17, SPIKE; PMID 17353931, 26496610, 32707033, 33961781, 35271311, 21900206, 23455922, 17145710]; ZNF618 [HINT, HuRI, IntAct; PMID 33961781, 32296183]

Intercellular roles and location: intracellular, receptor
SIGNOR pathways: Circadian clock; YAP/TAZ regulation
NetPath pathways: Wnt
SignaLink pathways: Hedgehog; Hippo; WNT